Left side:
- an N-acyl-sphingoid base [N-acylsphingoid]: CHEBI:83273; formula C4H7NO3R2, charge 0; SMILES [1*][C@@H](O)[C@H](CO)NC([2*])=O
- a 1,2-diacyl-sn-glycero-3-phosphocholine [1,2-diacyl-sn-glycero-3-phosphocholine]: CHEBI:57643; formula C10H18NO8PR2, charge 0; SMILES [1*]C(=O)OC[C@H](COP(=O)([O-])OCC[N+](C)(C)C)OC([2*])=O
Right side:
- an N-(acyl)-sphingosylphosphocholine [sphingomyelin]: CHEBI:64583; formula C9H19N2O6PR2, charge 0; SMILES [1*][C@@H](O)[C@H](COP(=O)([O-])OCC[N+](C)(C)C)NC([2*])=O
- a 1,2-diacyl-sn-glycerol [1,2-diacyl-sn-glycerol]: CHEBI:17815; formula C5H6O5R2, charge 0; SMILES [1*]C(=O)OC[C@H](CO)OC([2*])=O
Reaction SMILES (left to right): [1*][C@@H](O)[C@H](CO)NC([2*])=O.[1*]C(=O)OC[C@]([H])(COP(=O)([O-])OCC[N+](C)(C)C)OC([2*])=O>>[1*][C@@H](O)[C@H](COP(=O)([O-])OCC[N+](C)(C)C)NC([2*])=O.[1*]C(=O)OC[C@H](CO)OC([2*])=O
Status: approved, chemically balanced.

Enzymes curated in Swiss-Prot (5 proteins, 5 organisms):
- Homo sapiens (Human): SGMS2, Phosphatidylcholine:ceramide cholinephosphotransferase 2 (Q8NHU3; physiological direction left-to-right; experimental; PMID:39510177)
- Caenorhabditis elegans: sms-3, Putative phosphatidylcholine:ceramide cholinephosphotransferase 3 (Q965Q4; physiological direction left-to-right; curator inference)
- Macaca fascicularis (Crab-eating macaque) (Cynomolgus monkey): SGMS2, Phosphatidylcholine:ceramide cholinephosphotransferase 2 (Q4R763; physiological direction left-to-right; by similarity)
- Mus musculus (Mouse): Sgms2, Phosphatidylcholine:ceramide cholinephosphotransferase 2 (Q9D4B1; physiological direction left-to-right; by similarity)
- Rattus norvegicus (Rat): Sgms2, Phosphatidylcholine:ceramide cholinephosphotransferase 2 (Q4JM44; physiological direction left-to-right; by similarity)

These participants make up RHEA:81451: an N-acyl-sphingoid base + a 1,2-diacyl-sn-glycero-3-phosphocholine = an N-(acyl)-sphingosylphosphocholine + a 1,2-diacyl-sn-glycerol
Cross-references: Reactome R-HSA-429786.4; Reactome R-HSA-429798.5
Comment: Parent reaction
General form of 4 reaction(s):
- an N-acylsphing-4-enine + a 1,2-diacyl-sn-glycero-3-phosphocholine = a sphingomyelin + a 1,2-diacyl-sn-glycerol (RHEA:18765)
- an N-acyl-15-methylhexadecasphing-4-enine + a 1,2-diacyl-sn-glycero-3-phosphocholine = an N-acyl-15-methylhexadecasphing-4-enine-1-phosphocholine + a 1,2-diacyl-sn-glycerol (RHEA:34607)
- an N-acyl-(4R)-4-hydroxysphinganine + a 1,2-diacyl-sn-glycero-3-phosphocholine = an N-acyl-(4R)-4-hydroxysphinganine-phosphocholine + a 1,2-diacyl-sn-glycerol (RHEA:42152)
- an N-acylsphinganine + a 1,2-diacyl-sn-glycero-3-phosphocholine = an N-acylsphinganine-1-phosphocholine + a 1,2-diacyl-sn-glycerol (RHEA:44620)
